Pathway: Satellite: NOTCH
Organism: Homo sapiens
SIGNOR pathway: SIGNOR-ScNOTCH

Notch signaling links the fate of one cell with that of a neighbor cell through physical interactions between the Notch receptor and the membrane-bound ligands. The Notch signaling pathway plays an important role in the modulation of the muscle regeneration process.

Causal relations, from stimulus to outcome:
NOTCH (protein family: NOTCH1, NOTCH2, NOTCH4, NOTCH3) is a component of RBPJ/NOTCH (complex).
  Evidence (PMID 12361602; skeletal muscle): Notch is cleaved and translocates to the nucleus, where it activates a family of transcription factors, exemplified by Suppressor of Hairless and CBF/RJBk
  Evidence (PMID 7566092; skeletal muscle): Here we show that activated forms of mNotch associate with the human analogue of Su(H), KBF2/RBP-Jk and act as transcriptional activators through the KBF2-binding sites of the HES-1 promoter.
  Evidence (PMID 23729744): The released NICD translocates directly to the nucleus, where it forms a transcriptional complex with the DNA-binding protein CSL (CBF1, Suppressor of Hairless, Lag1), Mastermind (Mam) and transcriptional co-activators to drive the expression of Notch target genes
  Evidence (PMID 22045613; skeletal muscle): NICD is translocated to the nucleus where it binds recombining binding protein-Jj (RBP-Jj)

RBPJ (Recombining binding protein suppressor of hairless) is a component of RBPJ/NOTCH (complex).
  Evidence (PMID 21873209; Homo sapiens): When bound to the active intracellular domain of notch (nicd), rbpj recruits a coactivator complex, including a mastermind homologue (maml1-3 in mammals), and drives a complex transcriptional program with pervasive phenotypic effects.
  Evidence (PMID 23729744): The released NICD translocates directly to the nucleus, where it forms a transcriptional complex with the DNA-binding protein CSL (CBF1, Suppressor of Hairless, Lag1), Mastermind (Mam) and transcriptional co-activators to drive the expression of Notch target genes
  Evidence (PMID 12361602): Notch is cleaved and translocates to the nucleus, where it activates a family of transcription factors, exemplified by Suppressor of Hairless and CBF/RJBk

DLL1 (Delta-like protein 1) up-regulates NOTCH (protein family) by binding.
  Evidence (PMID 23729744): The NECD undergoes O-linked glycosylation during Notch synthesis and secretion, which is crucial for proper folding of the Notch receptor and the interaction with its ligand DSL (Delta, Serrate, Lag-2)(Rana and Haltiwanger, 2011). The Notch receptor on the signal-receiving cell binds directly to ligands located on the apposing signal-sending cell
  Evidence (PMID 12361602; skeletal muscle): When activated by its ligands (Delta and Jagged in vertebrates and Serrate in invertebrates), the intracellular portion of Notch is cleaved and translocates to the nucleus

DLL1 up-regulates the activity of NOTCH (protein family) by binding.
  Evidence (PMID 16140393; Homo sapiens, B-lymphocyte): Notch signaling is a highly conserved pathway involved in cell fate choice during development with Delta and Jagged constituting the two evolutionary conserved families of Notch ligands. These ligands are transmembrane proteins with conserved biochemical structure that share their receptors and signal through a common mechanism. Upon ligand binding Notch receptors are proteoliticaly cleaved, the intracellular domain of Notch (NICD) is released and translocated to the nucleus, where it activates target genes. In mammals, four receptors and five ligands have been described. Delta-1, Delta-3 and Delta-4 are homologues to Drosophila Delta and Jagged-1 and Jagged-2 to Drosophila Serrate.

NUMB (Protein numb homolog) down-regulates NOTCH (protein family).
  Evidence (PMID 12361602; skeletal muscle): Numb is an inhibitor of Notch signaling that interacts with the intracellular portion of Notch and antagonizes its activity by preventing nuclear translocation
  Evidence (PMID 12361602; skeletal muscle): Therefore, these genetic data further support the hypothesis that activation of Notch-1 promotes a less committed myogenic phenotype and that the attenuation of Notch-1 activity by Numb promotes progression along the myogenic lineage toward a myoblast cell fate.

NOTCH (protein family) increases the expression of HEY1 by transcriptional regulation (indirect).
  Evidence (PMID 15207708; Mus musculus, C2C12 cell, osteoblast): Deltex, meltrin beta, ifi-202, and ifi-204 were also upregulated by notchic in the 2b4.11 t cell hybridoma, whereas ifi-d3 was expressed constitutively at relatively high levels and slightly upregulated by notchic, and pre-talfa was not expressed. Deltex, meltrin beta, pre-talfa, ifi-202, and ifi-204 were upregulated by notchic expression in the akr1 dp thymoma cell line, whereas ifi-d3 was not expressed

NOTCH (protein family) up-regulates Proliferation (phenotype) (indirect).
  Evidence (PMID 12361602; skeletal muscle): Taken together, these results show that Notch-1 activity promotes myogenic cell proliferation and that attenuation of Notch-1 activity by its antagonist Numb causes cells to exit from the cell cycle, express MRFs, and undergo myogenic differentiation.

NOTCH (protein family) increases the expression of HES1 by transcriptional regulation (indirect).
  Evidence (PMID 32195003; Homo sapiens): Notch signaling is initiated by the interaction of Notch ligands and receptors on adjacent cells, which further triggers two proteolytic cleavage events. The first cleavage releases a functional extracellular domain (NECD); the second cleavage, mediated by γ-secretase, releases the intracellular domain (NICD) into the cytoplasm. The NICD then translocates to the nucleus, binds to the transcription factor CBF/Su (H)/LAG-2 (CSL), and recruits Mastermind-like protein 1 and p300/CBP to induce transcription of Notch target genes, including Hes1, p21, Akt, cyclin D1, and mTOR

NOTCH (protein family) increases the expression of PAX7 (indirect).
  Evidence (PMID 22493066; Homo sapiens, skeletal muscle, satellite cell): We provide evidence that notch and deltex may act on e47 by inhibiting signaling through ras because (i) full e47 activity was found to be dependent on ras and (ii) both notch and deltex inhibited gal4-jun, a hybrid transcription factor whose activity is dependent on signaling from ras to sapk/jnk.

PAX7 (Paired box protein Pax-7) increases the expression of MYOD1 by transcriptional regulation (indirect).
  Evidence (PMID 18854138; Homo sapiens): Our cell-based assays and in vitro studies reveal a tight codependent partnership between foxo3 and pax3/7 to coordinately recruit rna polymerase ii and form a preinitiation complex (pic) to activate myod transcription in myoblasts.

PAX7 destabilizes MYOD1 (indirect).
  Evidence (PMID 17548510; Mus musculus): Previously, we showed that Pax7 overexpression in adult primary myoblasts down-regulates MyoD and prevents myogenin induction, inhibiting myogenesis. We show that Pax7 prevents muscle differentiation independently of its transcriptional activity, affecting MyoD function. [...] Pax7 expression affects MyoD protein stability

PAX7 down-regulates Skeletal_muscle_differentiation (phenotype) (indirect).
  Evidence (PMID 22493066; Homo sapiens, skeletal muscle, satellite cell): Constitutive Notch Activation Upregulates Pax7 and Promotes the Self-Renewal of Skeletal Muscle Satellite Cells

PAX7 up-regulates Quiescence (phenotype) (indirect).
  Evidence (PMID 15843801; Homo sapiens): We have identified a new cell population that expresses the transcription factors pax3 and pax7 (paired box proteins 3 and 7) but no skeletal-muscle-specific markers.
  Evidence (PMID 15501225; skeletal muscle): Our work presented here provides a possible mechanism involving Pax-7 that allow satellite cells to exit the cell cycle, down-regulate MyoD, and prevent myogenin induction, phenotypes characteristic of the quiescent satellite cell.

HES1 (Transcription factor HES-1) down-regulates the activity of RBPJ/NOTCH (complex) by binding.
  Evidence (PMID 16682003; Mus musculus, heart): Here we show that hrt2 and hes1 interact with rbp-jkappa to negatively regulate notch-dependent activation of hrt and hes expression.

HES1 down-regulates RBPJ by binding.
  Evidence (PMID 16682003; Homo sapiens): Here we show that hrt2 and hes1 interact with rbp-jkappa to negatively regulate notch-dependent activation of hrt and hes expression.

HES1 represses the expression of MYOD1 by transcriptional regulation (indirect).
  Evidence (PMID 10066785; Mus musculus, C2C12 cell, muscle): Notch signaling up-regulated hes1 mrna expression within 1 h and subsequently reduced expression of myod mrna.

HES1 down-regulates the activity of MYOD1 by transcriptional regulation.
  Evidence (PMID 10066785; Mus musculus, C2C12 cell): Notch signaling up-regulated HES1 mRNA expression within 1 h and subsequently reduced expression of MyoD mRNA

HEY1 (Hairy/enhancer-of-split related with YRPW motif protein 1) down-regulates RBPJ by binding.
  Evidence (PMID 16682003; Homo sapiens): These findings suggest a novel mechanism for negative feedback on notch signaling that requires rbp-jkappa to interact physically with hrt and hes.

RBPJ/NOTCH (complex: NOTCH1, RBPJ, NOTCH) increases the expression of HES1 by transcriptional regulation.
  Evidence (PMID 7566092; Homo sapiens): Here we show that activated forms of mNotch associate with the human analogue of Su(H), KBF2/RBP-J kappa (refs 8,9) and act as transcriptional activators through the KBF2-binding sites of the HES-1 promoter.

RBPJ/NOTCH (complex) increases the expression of PAX7 by transcriptional regulation.
  Evidence (PMID 22493066; Homo sapiens, skeletal muscle, satellite cell): Constitutive Notch Activation Upregulates Pax7 and Promotes the Self-Renewal of Skeletal Muscle Satellite Cells NICD regulates Pax7 through interaction with RBP-J_, which binds to two consensus sites upstream of the Pax7 gene.
  Evidence (PMID 22493066; skeletal muscle): Both binding sites were enriched by more than 5-fold in the ChIP assay with RBP-Jk antibody, suggesting that RBP-Jk occupies these sequences in the Pax7 promoter region.

RBPJ/NOTCH (complex) increases the expression of HEY1 by transcriptional regulation.
  Evidence (PMID 21193018; Homo sapiens, breast cancer cell): Activated NICD-RBP-Jk complex displaces co-repressors and recruits coactivator (co-A) mediating the transcription of target genes such as Hes-1 (hairy enhancer of split), cyclin D, Hey-1 (hairy/enhancer-of-split related with YRPW motif) and others [1213].

RBPJ/NOTCH (complex) represses the expression of MYOD1 by transcriptional regulation.
  Evidence (PMID 10066785; Homo sapiens, C2C12 cell): Delta-induced Notch signaling mediated by RBP-J inhibits MyoD expression and myogenesis

RBPJ/NOTCH (complex) up-regulates Quiescence (phenotype) (indirect).
  Evidence (PMID 22045613; Mus musculus, satellite cell): Notch signaling is active in quiescent SCs. SC-specific deletion of recombining binding protein-J (RBP-J), a nuclear factor required for Notch signaling, resulted in the depletion of the SC pool and muscles that lacked any ability to regenerate in response to injury.

RBPJ/NOTCH (complex) up-regulates the quantity of DUSP1 by transcriptional regulation (indirect).
  Evidence (PMID 17158101; Mus musculus, skeletal muscle): Our results show that Notch specifically induces expression of MKP-1, a member of the dual-specificity MAPK phosphatase, which directly inactivates p38 to negatively regulate C2C12 myogenesis

MYOD1 (Myoblast determination protein 1) up-regulates Skeletal_muscle_differentiation (phenotype) (indirect).
  Evidence (PMID 8288123; Homo sapiens): The myogenic regulators myod, myogenin, myf5, and mrf4 share -80% amino acid identity within a basic helix-loop-helix (bHLH) motif that mediates dimerization and dna binding. [...] myogenic bHLH proteins form heterodimers with ubiquitous bHLH proteins, known as e proteins, and activate the transcription of muscle-specific genes by binding to the e-box consensus sequence (canntg) in muscle gene promoters and enhancers.

DUSP1 (Dual specificity protein phosphatase 1) down-regulates the activity of MAPK14 by dephosphorylation.
  Evidence (PMID 17158101; Mus musculus): Our results show that Notch specifically induces expression of MKP-1, a member of the dual-specificity MAPK phosphatase, which directly inactivates p38 to negatively regulate C2C12 myogenesis.
  Evidence (PMID 12356755; Homo sapiens, HeLa cell): Here we show that glucocorticoids synergistically enhance nthi-induced tlr2 expression via specific up-regulation of the mapk phosphatase-1 (mkp-1) that, in turn, leads to dephosphorylation and inactivation of p38 mapk, the negative regulator for tlr2 expression.
  Evidence (PMID 20626350; Homo sapiens): The activity of MAPKs can be also regulated by a family of DUSPs (dual-specificity phosphatases)/MKPs (MAPK phosphatases), which dephosphorylate both phosphotyrosine and phosphothreonine residues MKPs 1, 4, 5 and 7 can dephosphorylate p38_ and p38_ in addition to JNK MAPKs. Importantly, some MKPs are transcriptionally up-regulated by stimuli that activate MAPK signalling, and are thought to play an important role limiting the extent of MAPK activation

RBPJ represses the expression of NOTCH (protein family) by transcriptional regulation (indirect).
  Evidence (PMID 23729744): In the absence of NICD, CSL forms complexes with a variety of co-repressors to suppress the transcription of Notch target genes

RBPJ up-regulates PAX7 by binding.
  Evidence (PMID 22493066; Homo sapiens): Nicd regulates pax7 through interaction with rbp-j, which binds to two consensus sites upstream of the pax7 gene.

RBPJ up-regulates the quantity of HES1 by transcriptional regulation.
  Evidence (PMID 10066785; Mus musculus, C2C12 cell): ligand-induced Notch signaling up-regulated HES1 mRNA expression within 1h and subsequently reduced expression of MyoD mRNA

RBPJ increases the expression of HES1 by binding.
  Evidence (PMID 10520600; Homo sapiens, neuron): These results indicate that the two Hes genes are essential effectors for the Notch pathway and that neuronal differentiation is controlled by the pathway Notch-Hes1/Hes5- Mash1.

RBPJ up-regulates DUSP1 by binding.
  Evidence (PMID 17158101; Mus musculus): Notch induction of mkp-1 depends on an rbp-j-dependent mechanism.

MAPK14 (Mitogen-activated protein kinase 14) up-regulates Proliferation (phenotype) (indirect).
  Evidence (PMID 15824134; Homo sapiens, skeletal muscle): Inhibition of p38 / MAPKs (a) promotes exit from the cell cycle, (b) prevents differentiation, and (c) insulates the cell from most external stimuli allowing the satellite cell to maintain a quiescent state. Activation of satellite cells and p38 / MAPKs occurs concomitantly, providing further support that these MAPKs function as a molecular switch for satellite cell activation

MAPK14 up-regulates the activity of DUSP1 by binding.
  Evidence (PMID 11062068; Homo sapiens, HEK-293 cell): Here we have shown that mkp-1 associates directly with p38 map kinase both in vivo and in vitro, and that this interaction enhances the catalytic activity of mkp-1. The point mutation asp-316-->asn in the c-terminus of p38, analogous to the erk2 (extracellular-signal-regulated kinase 2) sevenmaker mutation, dramatically decreases its binding to mkp-1 and substantially compromises its stimulatory effect on the catalytic activity of this phosphatase.

MAPK14 up-regulates the activity of MYOD1 (indirect).
  Evidence (PMID 15466486; Homo sapiens, muscle, skeletal muscle): Here, we show that p38 activity facilitates myod and mef2 binding at a subset of late-activated promoters, and the binding of mef2d recruits pol ii.

MAPK14 destabilizes RBPJ by phosphorylation at Thr339 (STDKAEYtFYEGMGP).
  Evidence (PMID 22302987; Homo sapiens, HEK-293 cell): P38 MAPK phosphorylates RBP-Jk at Thr339 by physical binding, which subsequently induces the degradation and ubiquitylation of the RBP-Jk protein.

MAPK14 up-regulates the activity of ADAM17 by phosphorylation at Thr735 (KPFPAPQtPGRLQPA).
  Evidence (PMID 20188673; Cricetulus griseus, CHO cell): We show that p38 MAP kinase, which is activated in response to inflammatory or stress signals, directly activates TACE, a membrane-associated metalloprotease that is also known as ADAM17 and effects shedding in response to growth factors and Erk MAP kinase activation. p38alpha MAP kinase interacts with the cytoplasmic domain of TACE and phosphorylates it on Thr(735), which is required for TACE-mediated ectodomain shedding

ADAM17 (Disintegrin and metalloproteinase domain-containing protein 17) up-regulates NOTCH (protein family) by cleavage.
  Evidence (PMID 23729744; Mus musculus): Receptor–ligand engagement triggers a second NECD cleavage (S2 cleavage) by a metalloproteinase ADAM (known as Kuzbanian in Drosophila melanogaster)
  Evidence (PMID 18344021; Mus musculus): Two ADAMs have been implicated in the S2 cleavage of Notch. In Drosophila, ADAM10 ortholog Kuzbanian is the main protease mediating Notch processing [35–38]. In mouse cells in vitro, ADAM17, and not ADAM10, appears to be a protease responsible for Notch cleavage

ADAM17 up-regulates the activity of NOTCH (protein family) by cleavage.
  Evidence (PMID 10882063; Homo sapiens, HeLa cell): ... here we show that an additional processing event occurs in the extracellular part of the receptor, preceding cleavage by the gamma-secretase-like activity. Purification of the activity accounting for this cleavage in vitro shows that it is due to tace (tnfalpha-converting enzyme), a member of the adam (a disintegrin and metalloprotease domain) family of metalloproteases.

Genes: ADAM17, DLL1, DUSP1, HES1, HEY1, MAPK14, MYOD1, NOTCH1, NOTCH2, NOTCH3, NOTCH4, NUMB, PAX7, RBPJ